Pathway: phosphatidylcholine biosynthesis
Organism: Talaromyces stipitatus (strain ATCC 10500 / CBS 375.48 / QM 6759 / NRRL 1006) (Penicillium stipitatum)

Class: Phospholipid metabolism

Member: Phosphatidylethanolamine N-methyltransferase, gene cho2, UniProt B8MBN3, EC 2.1.1.17
  a 1,2-diacyl-sn-glycero-3-phosphoethanolamine + S-adenosyl-L-methionine = a 1,2-diacyl-sn-glycero-3-phospho-N-methylethanolamine + S-adenosyl-L-homocysteine + H(+) [RHEA:11164]
  Location: Endoplasmic reticulum membrane; Multi-pass membrane protein
  Evidence for the pathway: by sequence model
